Relations of Homo sapiens PRKAR1B in Comparative Toxicogenomics Database, through Pathway Commons
This database curates links between chemicals and genes. Its gene-to-gene pairs are inferred by rule, often only because both genes are linked to the same chemical, so the cited papers may not show a direct effect.

PRKAR1B is affected by 2,3,7,8-tetrachlorodibenzodioxine [PMID 21296121, 22298810, 27913140, 33387578]; 2-palmitoylglycerol [PMID 37199045]; Aflatoxin B2 alpha [PMID 30157460]; Arsenic [PMID 25304211]; Arsenic Trioxide [PMID 21461292]; CGP 52608 [PMID 28238834]; CH-223191 [PMID 28655636]; O-methyleugenol [PMID 32234424]; aflatoxin B1 [PMID 30157460, 32234424]; all-trans-retinoic acid [PMID 23724009]; benzo[a]pyrene [PMID 27901495, 32234424]; benzo[e]pyrene [PMID 30157460]; bisphenol A [PMID 31601247]; caffeine [PMID 35688186]; cisplatin [PMID 22023808, 27392435]; coumarin [PMID 35688186]; crocidolite asbestos [PMID 29523930]; doxorubicin [PMID 29803840]; fulvestrant [PMID 31601247]; ketoconazole [PMID 36621641]; lead(0) [PMID 28903495]; methapyrilene [PMID 30157460]; methotrexate [PMID 21678067]; potassium chromate [PMID 22714537]; quercetin [PMID 35688186].
PRKAR1B is affected by silicon dioxide [PMID 25895662]; sodium arsenite [PMID 16322246, 30528433, 34032870]; temozolomide [PMID 31758290]; urethane [PMID 28818685].
PRKAR1B is in a complex with PRKACB [PMID 15023366]; RORA.